Curated chemical-gene interactions, Comparative Toxicogenomics Database
Organism: Sus scrofa

Effects on cell and tissue processes:
- [deoxynivalenol affects pyruvate metabolic process] which affects the abundance of the compound, in Jejunum, Enterocytes, Cell Line (PMID 37257635)
- [deoxynivalenol affects regulation of glucose metabolic process] which results in decreased abundance of the compound, in Intestinal Mucosa, Cell Line (PMID 35307453)

Compound: Pyruvic Acid (MeSH D019289)
